MNXR134412: 4-Chlorobenzoyl CoA chlorohydrolase

Reaction: 4-hydroxybenzoyl-CoA = 4-chlorobenzoyl-CoA + H2O
Not balanced or not checked.
Compounds:
- 4-hydroxybenzoyl-CoA (MNXM1104715; chebi:57356), C28H36N7O18P3S, charge -4, SMILES CC(C)(COP(=O)([O-])OP(=O)([O-])OC[C@H]1O[C@@H](N2C=NC3=C2N=CN=C3N)[C@H](O)[C@@H]1OP(=O)([O-])[O-])[C@@H](O)C(=O)NCCC(=O)NCCSC(=O)C1=CC=C(O)C=C1
- 4-chlorobenzoyl-CoA (MNXM727349; chebi:57354), C28H35ClN7O17P3S, charge -4, SMILES CC(C)(COP(=O)([O-])OP(=O)([O-])OC[C@H]1O[C@@H](N2C=NC3=C2N=CN=C3N)[C@H](O)[C@@H]1OP(=O)([O-])[O-])[C@@H](O)C(=O)NCCC(=O)NCCSC(=O)C1=CC=C(Cl)C=C1
- H2O (WATER; mnx:WATER), H2O, charge 0, SMILES [H]O[H]
EC numbers: 3.8.1.7 (4-chlorobenzoyl-CoA dehalogenase)

The same reaction in each source database:
- ModelSEED rxn02870 (4-Chlorobenzoyl CoA chlorohydrolase): H2O + 4-Chlorobenzoyl-CoA = H+ + 4-Hydroxybenzoyl-CoA
